Lrfn4
Organism: Mus musculus
Protein name: Leucine-rich repeat and fibronectin type-III domain-containing protein 4

Receptors in cell-cell communication lists:
1. Ptprd (Receptor-type tyrosine-protein phosphatase delta): listed by CellChatDB v2, ConnectomeDB2025, OmniPath ligrecextra; PTPR signalling; cell-cell contact; inferred from the human pair; PMID 29674953, 23916315, 26321637, 32822567
2. Ptprf (Receptor-type tyrosine-protein phosphatase F): listed by CellChatDB v2, ConnectomeDB2025, OmniPath ligrecextra; PTPR signalling; cell-cell contact; inferred from the human pair; PMID 29674953, 23916315, 26321637, 32822567
3. Ptprs (Receptor-type tyrosine-protein phosphatase S): listed by CellChatDB v2, ConnectomeDB2025, OmniPath ligrecextra; PTPR signalling; cell-cell contact; inferred from the human pair; PMID 29674953, 23916315, 26321637, 32822567